Organism: Desulfovibrio magneticus RS-1
Source: RegPrecise 3
Regulator type: RNA regulatory element
Size: 1 genes in 1 operons
Method: comparative genomics reconstruction; positions are relative to the first gene's start codon

Regulated operons:
Operon ribB
  Element: GTTGTCCTCAGGGCG... at -267 (score 83.5)
  ribB (DMR_35270): 3,4-dihydroxy-2-butanone 4-phosphate synthase

Regulon: FMN regulon
Biological process: Riboflavin biosynthesis
Effector: Flavin mononucleotide
Regulator family: RF00050
Regulog: FMN - Desulfovibrionales
